Diglucosyl-diacylglycerol biosynthesis in Bacillus subtilis (strain 168)

Class: Glycolipid metabolism

Member: UTP--glucose-1-phosphate uridylyltransferase, gene gtaB (BSU35670), UniProt Q05852, EC 2.7.7.9
  alpha-D-glucose 1-phosphate + UTP + H(+) = UDP-alpha-D-glucose + diphosphate [RHEA:19889] PMID:33556370
  Location: Cell membrane; Peripheral membrane protein. Membrane raft; Peripheral membrane protein
  Evidence for the pathway: experimental (PMID:15640167)
Member: Phosphoglucomutase, gene pgcA (BSU09310), UniProt P18159, EC 5.4.2.2
  alpha-D-glucose 1-phosphate = alpha-D-glucose 6-phosphate [RHEA:23536]
  Cofactors: Mg(2+)
  Function: Catalyzes the interconversion between glucose-6-phosphate and alpha-glucose-1-phosphate. This is the first step in the biosynthesis of diglucosyl-diacylglycerol (Glc2-DAG), i.e. the predominant glycolipid found in B.subtilis membrane, which is also used as a membrane anchor for lipoteichoic acid (LTA). Has a role in the biosynthesis of all phosphate-containing envelope polymers, since glucose-1-phosphate is the precursor of UDP-glucose, which serves as a glucosyl donor not only for the biosynthesis of LTA but also for wall teichoic acids (WTAs). Is required for biofilm formation. This is likely due to another role of UDP-glucose, which might also act as a metabolic signal regulating biofilm formation or may be involved in some unknown biosynthetic pathway essential for biofilm formation, e.g. the synthesis of an exopolysaccharide.
  Evidence for the pathway: experimental (PMID:15640167)
Member: Processive diacylglycerol beta-glucosyltransferase, gene ugtP (BSU21920), UniProt P54166, EC 2.4.1.315
  a 1,2-diacyl-3-O-(beta-D-glucopyranosyl)-sn-glycerol + UDP-alpha-D-glucose = a 1,2-diacyl-3-O-(beta-D-Glc-(1->6)-beta-D-Glc)-sn-glycerol + UDP + H(+) [RHEA:39031] PMID:9720862
  a 1,2-diacyl-3-O-(beta-D-Glc-(1->6)-beta-D-Glc)-sn-glycerol + UDP-alpha-D-glucose = a 1,2-diacyl-3-O-(beta-D-Glc-(1->6)-beta-D-Glc-(1->6)-beta-D-Glc)-sn-glycerol + UDP + H(+) [RHEA:39027] PMID:9720862
  a 1,2-diacyl-sn-glycerol + UDP-alpha-D-glucose = a 1,2-diacyl-3-O-(beta-D-glucopyranosyl)-sn-glycerol + UDP + H(+) [RHEA:17285] PMID:9720862
  Location: Cell membrane
  Function: Processive glucosyltransferase involved in the biosynthesis of both the bilayer- and non-bilayer-forming membrane glucolipids. Is able to successively transfer up to three glucosyl residues to diacylglycerol (DAG), thereby catalyzing the formation of beta-monoglucosyl-DAG (3-O-(beta-D-glucopyranosyl)-1,2-diacyl-sn-glycerol), beta-diglucosyl-DAG (3-O-(beta-D-glucopyranosyl-beta-(1->6)-D-glucopyranosyl)-1,2-diacyl-sn-glycerol) and beta-triglucosyl-DAG (3-O-(beta-D-glucopyranosyl-beta-(1->6)-D-glucopyranosyl-beta-(1->6)-D-glucopyranosyl)-1,2-diacyl-sn-glycerol). Beta-diglucosyl-DAG is the predominant glycolipid found in Bacillales and is also used as a membrane anchor for lipoteichoic acid (LTA). Also seems to be able to form beta-tetraglucosyl-DAG, although this glycolipid has not been found in B.subtilis membrane. UgtP can only use UDP-glucose as sugar donor.
  Evidence for the pathway: by sequence model
Member: UTP--glucose-1-phosphate uridylyltransferase YngB, gene yngB (BSU18180), UniProt O31822, EC 2.7.7.9
  alpha-D-glucose 1-phosphate + UTP + H(+) = UDP-alpha-D-glucose + diphosphate [RHEA:19889] PMID:33556370
  Function: Catalyzes the formation of UDP-glucose from glucose-1-phosphate and UTP (PubMed:33556370). This is an intermediate step in the biosynthesis of diglucosyl-diacylglycerol (Glc2-DAG), i.e. the predominant glycolipid found in B.subtilis membrane, which is also used as a membrane anchor for lipoteichoic acid (LTA) (PubMed:33556370). YngB contributes to wall teichoic acid (WTA) glucosylation and glycolipid formation under anaerobic fermentative growth conditions (PubMed:33556370). Might also enter other glycosylation pathways, leading to the decorating of other cell envelope components with glucose residues under anaerobic or other growth conditions (PubMed:33556370).
  Evidence for the pathway: curator inference (PMID:33556370)
